Drug: Acamylophenine hydrochloride (JAN)
KEGG drug D01759
Also called: Camylophenine dihydrochloride

[Properties]
Formula: C19H32N2O2. 2HCl
Exact mass: 392.1997
Mol weight: 393.39

[Efficacy]
Antispasmodic

[Cross-references]
CAS: 5892-41-1
PubChem: 7848822
LigandBox: D01759
NIKKAJI: J231.176C
